Relations of Homo sapiens PDE4D in PhosphoSitePlus, through Pathway Commons

PDE4D has its phosphorylation controlled by MAPK1 [PMID 10022832, 10828059, 11030732, 16973330]; MAPK3 [PMID 10022832, 10828059, 11030732, 16973330, 27595237, 31209056]; MAPKAPK2 [PMID 31209056]; PRKACA [PMID 8663227, 9639573, 12023945, 15131123, 15182229, 16973330 and 7 more].